Pathway: L-valine biosynthesis
Organism: Desulforudis audaxviator (strain MP104C)

Class: Amino-acid biosynthesis

Sub-pathway: L-valine from pyruvate
Step 3 of 4: Dihydroxy-acid dehydratase, gene ilvD (Daud_0540), UniProt B1I250, EC 4.2.1.9
  (2R)-2,3-dihydroxy-3-methylbutanoate => 3-methyl-2-oxobutanoate + H2O [RHEA:24809]
  (2R,3R)-2,3-dihydroxy-3-methylpentanoate => (S)-3-methyl-2-oxopentanoate + H2O [RHEA:27694]
  Cofactors: [2Fe-2S] cluster, Mg(2+)
  Function: Functions in the biosynthesis of branched-chain amino acids. Catalyzes the dehydration of (2R,3R)-2,3-dihydroxy-3-methylpentanoate (2,3-dihydroxy-3-methylvalerate) into 2-oxo-3-methylpentanoate (2-oxo-3-methylvalerate) and of (2R)-2,3-dihydroxy-3-methylbutanoate (2,3-dihydroxyisovalerate) into 2-oxo-3-methylbutanoate (2-oxoisovalerate), the penultimate precursor to L-isoleucine and L-valine, respectively.
  Evidence for the pathway: by sequence model
